MNXR204049: reaction in the MetaNetX namespace

Reaction: D-glucuronate + 6-beta-OH-gliclazide = 6-beta-OH-gliclazide-glucuronide + H(+) + H2O
Mass and charge balanced.
Compounds:
- D-glucuronate (MNXM1105765; chebi:58720), C6H9O7, charge -1, SMILES O=C([O-])[C@H]1OC(O)[C@H](O)[C@@H](O)[C@@H]1O
- 6-beta-OH-gliclazide (MNXM118435; biggM:6bhglz), C15H21N3O4S, charge 0, SMILES CC1=CC=C(S(=O)(=O)NC(=O)NN2CC3CCC(O)C3C2)C=C1
- 6-beta-OH-gliclazide-glucuronide (MNXM1560296; vmhM:6bhglzglc), C21H27N3O10S, charge -2, SMILES CC1=CC=C(S(=O)(=O)NC(=O)[N-]N2CC3CCC(OC4OC(C(=O)[O-])C(O)C(O)C4O)C3C2)C=C1
- H(+) (MNXM1; mnx:PROTON), H, charge 1, SMILES [H+]
- H2O (WATER; mnx:WATER), H2O, charge 0, SMILES [H]O[H]

The same reaction in each source database:
- VMH 6BHGLZGLC_GLCAASE: Water + 6-beta-OH-gliclazide-glucuronide => D-glucuronate + 6-beta-OH-gliclazide
- VMH 6BHGLZGLC_GLCAASEe: Water + 6-beta-OH-gliclazide-glucuronide => D-glucuronate + 6-beta-OH-gliclazide
- VMH 6BHGLZGLC_GLCAASEepp: Water + 6-beta-OH-gliclazide-glucuronide => D-glucuronate + 6-beta-OH-gliclazide
